# fucoidan degradation locus of Rhodopirellula sp. SWK7 (PUL0773)

Experimentally studied polysaccharide utilization locus (dbCAN-PUL).
Substrate: fucoidan
Direction: degradation
Organism: Rhodopirellula sp. SWK7
Genome: CAWLDL010000001.1, 7900164-7920634
Loci: 
Evidence: RNA-seq, differential gene expression, HPAEC-PAD, SDS-PAGE, para-hydroxybenzoic acid (PAHBAH) assay, reducing-sugar assay, Carbohydrate Polyacrylamide Gel Electrophoresis (C-PAGE), enzyme activity assay 
PMID: 39738071
CAZyme families: GH116,GH29,GH97
Paper: Mechanisms of recalcitrant fucoidan breakdown in marine Planctomycetota. 39738071, Nat Commun. 2024 Dec 30;15(1):10906. doi: 10.1038/s41467-024-55268-w.

Marine brown algae produce the highly recalcitrant polysaccharide fucoidan, contributing to long-term oceanic carbon storage and climate regulation. Fucoidan is degraded by specialized heterotrophic bacteria, which promote ecosystem function and global carbon turnover using largely uncharacterized mechanisms. Here, we isolate and study two Planctomycetota strains from the microbiome associated with the alga Fucus spiralis, which grow efficiently on chemically diverse fucoidans. One of the strains appears to internalize the polymer, while the other strain degrades it extracellularly. Multi-omic approaches show that fucoidan breakdown is mediated by the expression of divergent polysaccharide utilization loci, and endo-fucanases of family GH168 are strongly upregulated during fucoidan digestion. Enzymatic assays and structural biology studies reveal how GH168 endo-fucanases degrade various fucoidan cores from brown algae, assisted by auxiliary hydrolytic enzymes. Overall, our results provide insights into fucoidan processing mechanisms in macroalgal-associated bacteria.

Genes in order:

CAWLDL010000001_1, 1-615 (+): transcription factor, GerE
CAWLDL010000001_2, 704-1018 (-)
CAWLDL010000001_3, 1034-1228 (-)
CAWLDL010000001_4, 1323-1523 (-)
CAWLDL010000001_5, 2086-2229 (-)
CAWLDL010000001_6, 2226-2315 (-)
CAWLDL010000001_7, 2589-2987 (-)
CAWLDL010000001_8, 3076-5322 (+)
CAWLDL010000001_9, 5417-5584 (+)
CAWLDL010000001_10, 5855-6163 (-)
CAWLDL010000001_11, 6809-7096 (+)
CAWLDL010000001_12, 7259-7450 (+)
CAWLDL010000001_13, 7721-7891 (-)
CAWLDL010000001_14, 7903-8055 (+)
CAWLDL010000001_15, 8356-10392 (+): CAZyme, GH97
CAWLDL010000001_16, 10386-10592 (-)
CAWLDL010000001_17, 10589-10849 (-)
CAWLDL010000001_18, 10836-11021 (-)
CAWLDL010000001_19, 11112-12644 (+): CAZyme, GH29
CAWLDL010000001_20, 12834-15455 (+): CAZyme, GH116
CAWLDL010000001_21, 15883-17367 (+)
CAWLDL010000001_22, 17549-19030 (+)
CAWLDL010000001_23, 19440-20471 (+): transporter, TC 9.B.20.3.3